Cadmium
Penaeus vannamei, Comparative Toxicogenomics Database, MeSH D002104

Cadmium results in increased activity of protein:
- SOD2 (PMID 24120750)

Cadmium results in increased expression of mRNA:
- SOD2 (PMID 24120750)

Cadmium results in increased expression of:
- TP53 (PMID 24120750)

Effects on cell and tissue processes:
- Cadmium results in increased glutathione peroxidase activity (PMID 24120750)
